Regulon: CggR regulon
Organism: Lactobacillus sakei subsp. sakei 23K
Source: RegPrecise 3
Regulator type: Transcription factor
Regulation mode: repressor
Size: 5 genes in 1 operons
Method: comparative genomics reconstruction; positions are relative to the first gene's start codon
Biological process: Glycolysis
Effector: Fructose-1,6-bisphosphate
Regulator family: SorC
Regulator locus tag: LSA0603
Regulog: CggR - Lactobacillaceae

Regulated operons:
- cggR-gap-pgk-tpiA-enoA1. Site: TGCGCGATGAGTTATCTGCAATAGAAGCGGTTGCGCC at 1 (score 6.5). Genes: cggR (LSA0603): Transcriptional regulator of central glycolytic gene, SorC family; gap (LSA0604): NAD-dependent glyceraldehyde-3-phosphate dehydrogenase (EC 1.2.1.12); pgk (LSA0605): Phosphoglycerate kinase (EC 2.7.2.3); tpiA (LSA0606): Triosephosphate isomerase (EC 5.3.1.1); enoA1 (LSA0607): Enolase (EC 4.2.1.11).
